Automatic matches of the figure's words to Mus musculus gene names (unchecked): Ccd, Wnk1, Sgk1, ci

Caption: Increased dietary K+ intake stimulates mTORc2 which inhibits Kir4.1/Kir5.1 and decreases the negativity of the DCT1 cell voltage. Depolarization is expected to increase intracellular Cl− concentration thereby inhibiting with-No-Lysine-kinase (WNK). In CNT and CCD, mTORc2 stimulates ENaC by SGK1 pathway, whereas high K+ diet also stimulates ROMK by mTORC2 and by inhibiting L-WNK1/ ROS production
Paper: Mechanistic target of rapamycin complex-2 (mTORc2) mediates the effect of over-night high K+ on Kir4.1/Kir4.1 in the DCT and ENaC/ROMK in ASDN. Xin-Peng Duan, et al. Am J Physiol Renal Physiol. 2026 Feb 01;330(2). PMC12743432, F9
Pathway figure: Cell scheme illustrates the role of mTORc2 in regulating K+ excretion in the DCT, CNT and CCD
